Reaction: H+ + H2O2 + beta-3-Pyridinealdehyde-deamino-NADH <-> 2 H2O + beta-3-Pyridinealdehyde-deamino-NAD+ (SABIO-RK)

Enterococcus faecalis: NADH peroxidase (EC 1.11.1.1), npr (P37062). Source: Kinetic mechanism and nucleotide specificity of NADH peroxidase (PMID 3124762).
  - H2O2 + beta-3-Pyridinealdehyde-deamino-NADH + H+ => H2O + beta-3-Pyridinealdehyde-deamino-NAD+; rate law Michaelis-Menten; pH 7.5, 25 °C; Km(beta-3-Pyridinealdehyde-deamino-NADH) 2e-05 M, concentration(H2O2) 0.001 M, Vmax 2.167e-06 mol s^-1 g^-1